Reactions of a pathway with the enzymes measured for them
1. H2O + Chlorophyll b <-> Phytol + Chlorophyllide b
   chlorophyllase (EC 3.1.1.14): Triticum aestivum
2. O2 + 2 Bilirubin <-> 2 H2O + 2 Biliverdin
   bilirubin oxidase (EC 1.3.3.5): Bacillus pumilus; Bacillus sp. HR03 cotA (B9W2C5); Halobacterium volcanii lccA (D4GPK6); Rattus norvegicus; Thermobaculum terrenum Tter_0532 (D1CEU4)
   laccase (EC 1.10.3.2): Lysobacter sp. T-15
   cofactors: Cu2+
3. NAD+ + Bilirubin <-> NADH + H+ + Biliverdin
   biliverdin reductase (EC 1.3.1.24): Cavia porcellus; Homo sapiens BLVRB (P30043), BLVRA (P53004); Rattus norvegicus Blvra (P46844); Salmo salar
4. 2 UDPglucuronate + Bilirubin <-> 2 UDP + Bilirubin beta-diglucuronide
   glucuronosyltransferase (EC 2.4.1.17): Homo sapiens UGT1A1 (P22309); Macaca mulatta Q95KM4
5. NADP+ + Bilirubin <-> H+ + NADPH + Biliverdin
   biliverdin reductase (EC 1.3.1.24): Homo sapiens BLVRB (P30043), BLVRA (P53004); Rattus norvegicus Blvra (P46844); Salmo salar
6. NADP+ + Precorrin 6Y <-> H+ + NADPH + Precorrin 6X
7. 2 S-Adenosyl-L-methionine + Precorrin 6Y <-> CO2 + 2 S-Adenosyl-L-homocysteine + Precorrin 8X
8. Cytochrome c <-> Heme + Apocytochrome c
9. NADP+ + Cyanide + Cob(I)alamin <-> H+ + NADPH + Cyanocob(III)alamin
10. ATP + Cob(I)alamin <-> Triphosphate + Coenzyme B12
   cob(I)yrinic acid a,c-diamide adenosyltransferase (EC 2.5.1.17): Lactobacillus reuteri cobA (Q50EJ2); Salmonella enterica
11. NAD+ + 2 Cob(I)alamin <-> NADH + H+ + 2 Cob(II)alamin
12. 2 ATP + 2 H2O + 2 L-Glutamine + Hydrogenobyrinate <-> 2 ADP + 2 Phosphate + 2 L-Glutamate + Hydrogenobyrinate a,c diamide
   hydrogenobyrinic acid a,c-diamide synthase (glutamine-hydrolysing) (EC 6.3.5.9): Pseudomonas denitrificans cobB (P21632)
   cofactors: Mg2+
13. 2 ATP + 2 H2O + 2 L-Glutamine + Cobyrinate <-> 2 ADP + 2 Phosphate + 2 L-Glutamate + Cob(II)yrinate a,c diamide
14. 4 ATP + 4 L-Glutamine + Adenosyl cobyrinate a,c diamide <-> 4 ADP + 4 Phosphate + 4 L-Glutamate + Adenosyl cobyrinate hexaamide
15. 4 ATP + 4 H2O + 4 L-Glutamine + Adenosyl cobyrinate a,c diamide <-> 4 ADP + 4 Phosphate + 4 L-Glutamate + Adenosyl cobyrinate hexaamide
16. L-Threonine <-> L-Threonine O-3-phosphate
17. O2 + Hemoglobin <-> Oxyhemoglobin
18. 3 O2 + FADH2 + Hemoglobin <-> 3 H2O + FAD + Fe3+ + Carbon monoxide + Biliverdin + Globin
19. 3 O2 + FADH2 + Hemoglobin <-> 3 H2O + FAD + Fe2+ + Carbon monoxide + Biliverdin + Globin
20. Hemoglobin <-> Heme + Globin
21. NADP+ + Divinyl chlorophyllide a <-> H+ + NADPH + Divinylprotochlorophyllide
22. Divinyl chlorophyllide a <-> Divinylchlorophyll a
23. H+ + NADPH + Divinyl chlorophyllide a <-> NADP+ + Chlorophyllide a
24. (R)-1-Aminopropan-2-ol + Adenosyl cobyrinate hexaamide <-> H2O + Adenosyl cobinamide
25. ATP + (R)-1-Aminopropan-2-ol + Adenosyl cobyrinate hexaamide <-> ADP + Phosphate + Adenosyl cobinamide
26. NAD+ + Transferrin[Fe(II)]2 <-> NADH + H+ + Transferrin[Fe(III)]2
27. Transferrin[Fe(II)]2 <-> Apotransferrin + Iron
28. Transferrin[Fe(II)]2 <-> Fe2+ + Apotransferrin
29. Pyruvate + 5-Aminolevulinate <-> L-Alanine + 4,5-Dioxopentanoate
30. Nicotinate D-ribonucleotide + Dimethylbenzimidazole <-> Nicotinate + N1-(5-Phospho-alpha-D-ribosyl)-5,6-dimethylbenzimidazole
   nicotinate-nucleotide---dimethylbenzimidazole phosphoribosyltransferase (EC 2.4.2.21): Pseudomonas denitrificans cobU (P29935)
31. Phytyl diphosphate + Chlorophyllide a <-> Diphosphate + Chlorophyll a
32. Phytyl diphosphate + Chlorophyllide a <-> Diphosphate + Mg2+ + Bacterio-pheophytins
33. Phytyl diphosphate + Chlorophyllide a <-> Diphosphate + Bacterio-chlorophylls
34. Glycine + Succinyl-CoA <-> Coenzyme A + CO2 + 5-Aminolevulinate
35. Holocytochrome c <-> Heme + Apocytochrome c
36. 2 H+ + 2 Reduced ferredoxin + Red chlorophyll catabolite <-> 2 Oxidized ferredoxin + Primary fluorescent chlorophyll catabolite
   red chlorophyll catabolite reductase (EC 1.3.7.12): Hordeum vulgare rccR (Q9MTQ6)
37. 1-Aminopropan-2-ol + Adenosyl cobyrinate hexaamide <-> Adenosyl cobinamide
38. ATP + Cobinamide <-> Triphosphate + Adenosyl cobinamide
39. GMP + Coenzyme B12 <-> Adenosine-GDP-cobinamide + alpha-Ribazole
   adenosylcobinamide-GDP ribazoletransferase (EC 2.7.8.26): Pseudomonas denitrificans cobV (P29936)
40. Ni2+ + Precorrin 2 <-> Coenzyme F430
41. S-Adenosyl-L-homocysteine + Acetate + Precorrin 6X <-> H2O + S-Adenosyl-L-methionine + Precorrin 5
42. Co2+ + ATP + Hydrogenobyrinate a,c diamide <-> ADP + Phosphate + Cob(II)yrinate a,c diamide
43. Co2+ + Sirohydrochlorin <-> Cobalt-precorrin 2
44. Myoglobin <-> Heme + Globin
45. 2 H+ + Siroheme <-> Fe2+ + Sirohydrochlorin
46. Reduced ferredoxin + Biliverdin <-> Oxidized ferredoxin + 15,16-Dihydrobiliverdin
47. Reduced ferredoxin + Biliverdin <-> Oxidized ferredoxin + (3Z)-Phycocyanobilin
48. 6 H+ + 2 H2O + Bilirubin beta-diglucuronide <-> 2 D-Glucuronate + D-Urobilinogen
49. Precorrin 8X <-> Hydrogenobyrinate
   precorrin-8X methylmutase (EC 5.4.99.61): Pseudomonas denitrificans cobH (P21638)
50. Heme <-> Catalase
51. Heme <-> Heme O
52. 3 O2 + 3 Reduced acceptor + Heme <-> 3 H2O + Fe2+ + Carbon monoxide + 3 Acceptor + Biliverdin
53. Heme <-> Peroxidase
54. Heme <-> Cytochrome a
55. NAD+ + 2 H2O + 2 Cob(II)alamin <-> NADH + H+ + 2 Aquacob(III)alamin
   aquacobalamin reductase (EC 1.16.1.3): Homo sapiens; Rattus norvegicus Cyb5r3 (P20070)
56. ATP + L-Glutamate + tRNA(Glu) <-> Diphosphate + AMP + L-Glutamyl-tRNA(Glu)
   glutamate---tRNA ligase (EC 6.1.1.17): Bacillus subtilis gltX (P22250); Escherichia coli glnS (P00962), gltX (P04805); Saccharomyces cerevisiae GUS1 (P46655), MSE1 (P48525); Thermosynechococcus elongatus gltX (Q8DLI5); Thermus thermophilus gltX (P27000)
   Ligases forming aminoacyl-tRNA and related compounds (EC 6.1.1): Escherichia coli
   activators (+): Regulatory factor beta
   inhibitors (-): Glutamol-AMP
   cofactors: Zn2+
57. NADH + H+ + Cob(II)yrinate a,c diamide <-> NAD+ + Cob(I)yrinate a,c diamide
58. ATP + D-1-Aminopropan-2-ol O-phosphate + Adenosyl cobyrinate hexaamide <-> ADP + Phosphate + Adenosyl cobinamide phosphate
59. L-Threonine O-3-phosphate <-> CO2 + D-1-Aminopropan-2-ol O-phosphate
60. 4 H+ + O2 + 4 Fe2+ <-> 2 H2O + 4 Fe3+
   ferroxidase (EC 1.16.3.1): Aquifex aeolicus sufI (O67206); Campylobacter jejuni A0A0H3PBA4; Desulfovibrio sp. A2; Escherichia coli cueO (P36649); Homo sapiens CP (P00450); Rana catesbeiana P07229, P07797, P07798; Rhodobacter capsulatus O68054; Saccharomyces cerevisiae FET3 (P38993); Salmonella typhimurium cueO (Q8ZRS2)
   inhibitors (-): Cu+
   cofactors: Cu2+
61. Fe2+ + Protoporphyrin <-> 2 H+ + Heme
   ferrochelatase (EC 4.99.1.1): Bos taurus FECH (P22600); Gallus gallus; Homo sapiens FECH (P22830); Pisum sativum; Rattus norvegicus; Xenopus laevis
   inhibitors (-): Zn2+
62. 2 H+ + Divinylprotochlorophyllide <-> Protochlorophyllide
63. Divinylchlorophyll a <-> Chlorophyll a
64. NADP+ + Chlorophyllide a <-> H+ + NADPH + Protochlorophyllide
   protochlorophyllide reductase (EC 1.3.1.33): Thermosynechococcus elongatus
65. ATP + Adenosyl cobinamide <-> ADP + Adenosyl cobinamide phosphate
66. GTP + Adenosyl cobinamide <-> GDP + Adenosyl cobinamide phosphate
67. Transferrin[Fe(III)]2 <-> Apoferritin + Iron
68. Transferrin[Fe(III)]2 <-> Fe3+ + Apoferritin
69. H2O + N1-(5-Phospho-alpha-D-ribosyl)-5,6-dimethylbenzimidazole <-> Phosphate + alpha-Ribazole
70. H2O + Chlorophyll a <-> Phytol + Chlorophyllide a
   chlorophyllase (EC 3.1.1.14): Citrus sinensis; Triticum aestivum
71. ATP + H2O + Mg2+ + Protoporphyrin <-> ADP + Phosphate + 2 H+ + Magnesium protoporphyrin
   magnesium chelatase (EC 6.6.1.1): Synechocystis sp. chlI (P51634), chlD (P72772), chlH (P73020)
72. 5-Aminolevulinate <-> (S)-4-Amino-5-oxopentanoate
73. 2 5-Aminolevulinate <-> 2 H2O + Porphobilinogen
   porphobilinogen synthase (EC 4.2.1.24): Escherichia coli hemB (P0ACB2)
   cofactors: Zn2+
74. Oxidized ferredoxin + (3Z)-Phytochromobilin <-> Reduced ferredoxin + Biliverdin
75. S-Adenosyl-L-methionine + Precorrin 4 <-> S-Adenosyl-L-homocysteine + Precorrin 5
76. S-Adenosyl-L-methionine + Cobalt-precorrin 4 <-> S-Adenosyl-L-homocysteine + Cobalt-precorrin 5
77. S-Adenosyl-L-methionine + Cobalt-precorrin 3 <-> S-Adenosyl-L-homocysteine + Cobalt-precorrin 4
78. H2O + S-Adenosyl-L-methionine + Cobalt-precorrin 5 <-> S-Adenosyl-L-homocysteine + Acetaldehyde + Cobalt-precorrin 6
79. S-Adenosyl-L-methionine + Precorrin 3B <-> S-Adenosyl-L-homocysteine + Precorrin 4
80. 2 S-Adenosyl-L-methionine + Uroporphyrinogen III <-> 2 S-Adenosyl-L-homocysteine + Precorrin 2
   uroporphyrinogen-III C-methyltransferase (EC 2.1.1.107): Methanobacterium ivanovii cobA (P29564)
81. S-Adenosyl-L-methionine + Precorrin 2 <-> S-Adenosyl-L-homocysteine + Precorrin 3A
82. S-Adenosyl-L-methionine + Cobalt-precorrin 2 <-> S-Adenosyl-L-homocysteine + Cobalt-precorrin 3
83. 2 S-Adenosyl-L-methionine + Coproporphyrinogen III <-> 2 L-Methionine + 2 CO2 + 2 5'-Deoxyadenosine + Protoporphyrinogen IX
84. 2 S-Adenosyl-L-methionine + Cobalt-dihydro-precorrin 6 <-> CO2 + 2 S-Adenosyl-L-homocysteine + Cobalt-precorrin 8
85. S-Adenosyl-L-methionine + Magnesium protoporphyrin <-> S-Adenosyl-L-homocysteine + Magnesium protoporphyrin monomethyl ester
   magnesium protoporphyrin IX methyltransferase (EC 2.1.1.11): Synechocystis sp. chlM (Q55467)
86. Reduced ferredoxin + 15,16-Dihydrobiliverdin <-> Oxidized ferredoxin + (3Z)-Phycoerythrobilin
87. 2 H+ + Acceptor + (3Z)-Phycocyanobilin <-> 2 H+ + Reduced acceptor + (3Z)-Phycoerythrobilin
88. Acceptor + (3Z)-Phycocyanobilin <-> 2 H+ + Reduced acceptor + (3Z)-Phytochromobilin
89. 2 H+ + D-Urobilinogen <-> I-Urobilinogen
90. O2 + 2 D-Urobilinogen <-> 2 H2O + 2 D-Urobilin
91. Heme O <-> Heme A
92. Acceptor + Coproporphyrinogen I <-> 6 H+ + Reduced acceptor + Coproporphyrin I
93. Acceptor + Uroporphyrinogen III <-> 6 H+ + Reduced acceptor + Uroporphyrin III
94. Acceptor + Coproporphyrinogen III <-> 6 H+ + Reduced acceptor + Coproporphyrin III
95. H+ + NADPH + 2 Aquacob(III)alamin <-> 2 H2O + NADP+ + 2 Cob(II)alamin
   aquacobalamin reductase (NADPH) (EC 1.16.1.5): Rattus norvegicus Por (P00388)
96. H+ + NADPH + L-Glutamyl-tRNA(Glu) <-> NADP+ + tRNA(Glu) + (S)-4-Amino-5-oxopentanoate
   glutamyl-tRNA reductase (EC 1.2.1.70): Escherichia coli hemA (P0A6X1)
97. H+ + NADPH + L-Glutamyl-tRNA(Glu) <-> H2O + NADP+ + tRNA(Glu) + (S)-4-Amino-5-oxopentanoate
98. ATP + Cob(I)yrinate a,c diamide <-> Triphosphate + Adenosyl cobyrinate a,c diamide
99. ATP + Cob(I)yrinate a,c diamide <-> Phosphate + Diphosphate + Adenosyl cobyrinate a,c diamide
100. GTP + Adenosyl cobinamide phosphate <-> Diphosphate + Adenosine-GDP-cobinamide
   adenosylcobinamide-phosphate guanylyltransferase (EC 2.7.7.62): Methanocaldococcus jannaschii
101. ATP + Protochlorophyllide <-> ADP + Phosphate + Chlorophyllide a
102. H2O + 4 Porphobilinogen <-> 4 NH3 + Hydroxymethylbilane
   hydroxymethylbilane synthase (EC 2.5.1.61): Escherichia coli hemC (P06983); Homo sapiens HMBS (P08397); Rattus norvegicus
103. H+ + NADPH + Cobalt-precorrin 6 <-> NADP+ + Cobalt-dihydro-precorrin 6
104. NAD+ + Precorrin 2 <-> NADH + H+ + Sirohydrochlorin
105. O2 + Precorrin 3A <-> Precorrin 3B
106. 3 O2 + 2 Protoporphyrinogen IX <-> 6 H2O + 2 Protoporphyrin
   protoporphyrinogen oxidase (EC 1.3.3.4): Rattus norvegicus Ppox (D3ZVN7); Saccharomyces cerevisiae HEM14 (P40012)
   inhibitors (-): Acifluorfen-methyl
107. Cobalt-precorrin 8 <-> Cobyrinate
108. H2O + Magnesium protoporphyrin monomethyl ester <-> 13(1)-Hydroxy-magnesium-protoporphyrin IX 13-monomethyl ester
109. H+ + NADPH + O2 + Magnesium protoporphyrin monomethyl ester <-> H2O + NADP+ + 13(1)-Hydroxy-magnesium-protoporphyrin IX 13-monomethyl ester
110. Reduced acceptor + Uroporphyrinogen I <-> 6 H+ + Acceptor + Uroporphyrin I
111. O2 + 2 I-Urobilinogen <-> 2 H2O + 2 I-Urobilin
112. 4 H+ + I-Urobilinogen <-> L-Urobilinogen
113. Hydroxymethylbilane <-> H2O + Uroporphyrinogen I
114. Hydroxymethylbilane <-> H2O + Uroporphyrinogen III
   uroporphyrinogen-III synthase (EC 4.2.1.75): Escherichia coli hemD (P09126)
115. H+ + NADPH + O2 + 13(1)-Hydroxy-magnesium-protoporphyrin IX 13-monomethyl ester <-> 2 H2O + NADP+ + 13(1)-Oxo-magnesium-protoporphyrin IX 13-monomethyl ester
116. 13(1)-Hydroxy-magnesium-protoporphyrin IX 13-monomethyl ester <-> 2 H+ + 13(1)-Oxo-magnesium-protoporphyrin IX 13-monomethyl ester
117. O2 + 2 L-Urobilinogen <-> 2 H2O + 2 L-Urobilin
118. Uroporphyrinogen I <-> 4 CO2 + Coproporphyrinogen I
119. Uroporphyrinogen III <-> 4 CO2 + Coproporphyrinogen III
120. H+ + NADPH + O2 + 13(1)-Oxo-magnesium-protoporphyrin IX 13-monomethyl ester <-> 2 H2O + NADP+ + Divinylprotochlorophyllide
121. 13(1)-Oxo-magnesium-protoporphyrin IX 13-monomethyl ester <-> 2 H+ + Divinylprotochlorophyllide
122. 3 O2 + Coproporphyrinogen III <-> 3 H2O2 + Coproporphyrin III
   protoporphyrinogen oxidase (EC 1.3.3.4): Bacillus subtilis cgoX (P32397)
   cofactors: FAD
123. O2 + Coproporphyrinogen III <-> 2 H2O + 2 CO2 + Protoporphyrinogen IX

Pathway: Porphyrin and chlorophyll metabolism (SABIO-RK).
Class: Metabolism of Cofactors and Vitamins